# ADRA2B
Organism: Homo sapiens
Protein name: Alpha-2B adrenergic receptor

Ligands in cell-cell communication lists:
GNAI2 (Guanine nucleotide-binding protein G(i) subunit alpha-2): listed by Baccin 2019 (via LIANA), CellTalkDB, EMBRACE (via LIANA), LIANA consensus, LRdb, OmniPath ligrecextra, Ramilowski 2015, connectomeDB2020, iTALK; plasma membrane ligand; literature supported; PMID 26198319, 32196115, 2169434
DBH (Dopamine beta-hydroxylase): listed by HPMR (via LIANA), NicheNet v2
DBH+SLC18A1: listed by CellChatDB v2, OmniPath ligrecextra; Noradrenaline signalling; non-protein signaling; PMID 29733063
DBH+SLC18A2: listed by CellChatDB v2, OmniPath ligrecextra; Noradrenaline signalling; non-protein signaling; PMID 29733063
DBH+SLC6A2: listed by CellChatDB v2, OmniPath ligrecextra; Noradrenaline signalling; non-protein signaling; PMID 29733063
Epinephrine: listed by MEBOCOST, MetaLinksDB; metabolite receptor; metabolite activation
Norepinephrine: listed by MEBOCOST, MetaLinksDB; metabolite receptor; metabolite activation
PNMT (Phenylethanolamine N-methyltransferase): listed by OmniPath ligrecextra, Pavlicev 2017
PNMT+SLC18A1: listed by CellChatDB v2, OmniPath ligrecextra; Adrenaline signalling; non-protein signaling; PMID 29733063
PNMT+SLC18A2: listed by CellChatDB v2, OmniPath ligrecextra; Adrenaline signalling; non-protein signaling; PMID 29733063
AGT (Angiotensinogen): listed by NicheNet v1; predicted
APLN (Apelin): listed by NicheNet v1; predicted
Adrenaline (made or released through PNMT+SLC18A1): listed by CellPhoneDB v5; Signaling by Adrenaline; ligand-receptor
Adrenaline (made or released through PNMT+SLC18A2): listed by CellPhoneDB v5; Signaling by Adrenaline; ligand-receptor
C5 (Complement C5): listed by NicheNet v1; predicted
CCL19 (C-C motif chemokine 19): listed by NicheNet v1; predicted
CCL20 (C-C motif chemokine 20): listed by NicheNet v1; predicted
CCL21 (C-C motif chemokine 21): listed by NicheNet v1; predicted
CCL25 (C-C motif chemokine 25): listed by NicheNet v1; predicted
CCL27 (C-C motif chemokine 27): listed by NicheNet v1; predicted
CCL28 (C-C motif chemokine 28): listed by NicheNet v1; predicted
CCL5 (C-C motif chemokine 5): listed by NicheNet v1; predicted
CORT (Cortistatin): listed by NicheNet v1; predicted
CXCL10 (C-X-C motif chemokine 10): listed by NicheNet v1; predicted
CXCL11 (C-X-C motif chemokine 11): listed by NicheNet v1; predicted
CXCL12 (Stromal cell-derived factor 1): listed by NicheNet v1; predicted
CXCL13 (C-X-C motif chemokine 13): listed by NicheNet v1; predicted
CXCL16 (C-X-C motif chemokine 16): listed by NicheNet v1; predicted
CXCL2 (C-X-C motif chemokine 2): listed by NicheNet v1; predicted
CXCL3 (C-X-C motif chemokine 3): listed by NicheNet v1; predicted
CXCL5 (C-X-C motif chemokine 5): listed by NicheNet v1; predicted
CXCL6 (C-X-C motif chemokine 6): listed by NicheNet v1; predicted
CXCL9 (C-X-C motif chemokine 9): listed by NicheNet v1; predicted
Epi (made or released through TH+DDC+DBH+PNMT+SLC18A1+SLC18A2): listed by NeuronChatDB; Neurotransmitter
Epinephrine (made or released through PNMT): listed by CellPhoneDB v5; Signaling by Epinephrine; ligand-receptor
GAL (Galanin peptides): listed by NicheNet v1; predicted
INSL5 (Insulin-like peptide INSL5): listed by NicheNet v1; predicted
NE (made or released through TH+DDC+DBH+SLC18A1+SLC18A2): listed by NeuronChatDB; Neurotransmitter
NPY (Pro-neuropeptide Y): listed by NicheNet v1; predicted
Noradrenaline (made or released through DBH+SLC18A1): listed by CellPhoneDB v5; Signaling by Noradrenaline; ligand-receptor
Noradrenaline (made or released through DBH+SLC18A2): listed by CellPhoneDB v5; Signaling by Noradrenaline; ligand-receptor
Noradrenaline (made or released through DBH+SLC6A2): listed by CellPhoneDB v5; Signaling by Noradrenaline; ligand-receptor
PDYN (Proenkephalin-B): listed by NicheNet v1; predicted
PENK (Proenkephalin-A): listed by NicheNet v1; predicted
PF4 (Platelet factor 4): listed by NicheNet v1; predicted
PMCH (Pro-MCH): listed by NicheNet v1; predicted
PNOC (Prepronociceptin): listed by NicheNet v1; predicted
POMC (Pro-opiomelanocortin): listed by NicheNet v1; predicted
PPBP (Platelet basic protein): listed by NicheNet v1; predicted
PPY (Pancreatic polypeptide prohormone): listed by NicheNet v1; predicted
PYY (Peptide YY): listed by NicheNet v1; predicted
RLN3 (Relaxin-3): listed by NicheNet v1; predicted
SAA1 (Serum amyloid A-1 protein): listed by NicheNet v1; predicted
SST (Somatostatin): listed by NicheNet v1; predicted